# KRTAP1-1
Organism: Homo sapiens
Identifier: Q07627
Protein name: Keratin-associated protein 1-1

Regulation collected from pathway and interaction resources:
AR (Androgen receptor) regulates transcription of KRTAP1-1 [HTRIdb; PMID 20610535]
E2F4 (Transcription factor E2F4) regulates transcription of KRTAP1-1 [HTRIdb; PMID 17531812]

Intercellular roles and location: intracellular